Lxn (MGI:MGI:107633)
GO-CAM causal activity model. Organism: Mus musculus.

Annotated activities:
- Lxn has metalloendopeptidase inhibitor activity [mutant phenotype: PMID 16469302]
- Lxn acts causally upstream of or within detection of temperature stimulus involved in sensory perception of pain [mutant phenotype: PMID 16469302]